MNXR177604: RXN-9911.c

Reaction: 2 diphosphate (MNXM11) + NADP(+) (MNXM5) + C30 botryococcene (MNXM730979) = 2 (2E,6E)-farnesyl diphosphate (MNXM1363833) + H(+) (MNXM1) + NADPH (MNXM738702)
Mass and charge balanced.

The same reaction in each source database:
- ModelSEED rxn25931 (RXN-9911.c): NADPH + 2 Farnesyldiphosphate = NADP + 2 PPi + H+ + C30 botryococcene
